Compound: Futoquinol
KEGG compound C10574

Properties:
* Formula: C21H22O5
* Exact mass: 354.1467
* Mol weight: 354.40

Classification:
* Phytochemical compounds > Phenylpropanoids > Lignans > Neolignans

Cross-references:
* CAS: 28178-92-9
* PubChem: 12757
* ChEBI: 5203
* KNApSAcK: C00002604
* J-GLOBAL: J258.537E
